NrdR - Micrococcineae
Micrococcineae, RegPrecise 3

Biological process: Deoxyribonucleotide biosynthesis
Effector: Deoxyribonucleotides
Regulator family: NrdR
Regulator type: Transcription factor
Regulation mode: repressor
Genomes: Tropheryma whipplei str. Twist (2 genes); Brevibacterium linens BL2 (4 genes); Leifsonia xyli subsp. xyli str. CTCB07 (2 genes); Renibacterium salmoninarum ATCC 33209 (6 genes); Arthrobacter aurescens TC1 (5 genes); Arthrobacter sp. FB24 (5 genes); Janibacter sp. HTCC2649 (2 genes); Kocuria rhizophila DC2201 (5 genes); Clavibacter michiganensis subsp. michiganensis NCPPB 382 (2 genes); Brachybacterium faecium DSM 4810 (5 genes); Arthrobacter chlorophenolicus A6 (5 genes); Beutenbergia cavernae DSM 12333 (6 genes); Jonesia denitrificans DSM 20603 (3 genes); Kytococcus sedentarius DSM 20547 (4 genes)
Most common sites: ATACATCATCTTGGGG, GCACTACATGTAGTAT, CCACTACATGTAGTAA, CCACTAGGTGTAGTGT, ACACTATATATCGTGT, ACACGATATATAGTAG

Regulated gene orthologs, most conserved first:
- nrdH (Glutaredoxin-like protein NrdH, required for reduction of Ribonucleotide reductase class Ib): 9 of 14 genomes (BlinB01000654, RSal33209_3481, AAur_2341, Arth_2358, KRH_11580, Bfae_24930, Achl_2119, Bcav_0095, Jden_1753)
- nrdE (Ribonucleotide reductase of class Ib (aerobic), alpha subunit (EC 1.17.4.1)): 9 of 14 genomes (BlinB01000656, RSal33209_3483, AAur_2339, Arth_2356, KRH_11600, Bfae_24910, Achl_2117, Bcav_0097, Jden_1752)
- nrdI (Ribonucleotide reduction protein NrdI): 8 of 14 genomes (BlinB01000655, RSal33209_3482, AAur_2340, Arth_2357, KRH_11590, Bfae_24920, Achl_2118, Bcav_0096)
- nrdF (Ribonucleotide reductase of class Ib (aerobic), beta subunit (EC 1.17.4.1)): 8 of 14 genomes (BlinB01000657, RSal33209_3484, AAur_2338, Arth_2355, KRH_11610, Achl_2116, Bcav_0099, Jden_1751)
- nrdR (Ribonucleotide reductase transcriptional regulator NrdR): 7 of 14 genomes (RSal33209_2478, AAur_1725, Arth_1586, JNB_00230, Achl_1586, Bcav_2431, Ksed_17180)
- nrdA (Ribonucleotide reductase of class Ia (aerobic), alpha subunit (EC 1.17.4.1)): 4 of 14 genomes (TW683, Lxx17790, CMM_2429, Ksed_21940)
- nrdB (Ribonucleotide reductase of class Ia (aerobic), beta subunit (EC 1.17.4.1)): 4 of 14 genomes (TW682, Lxx17770, CMM_2428, Ksed_21930)
- nrdI2 (Ribonucleotide reduction protein NrdI): 3 of 14 genomes (RSal33209_0419, KRH_00590, Bfae_28110)
- nrdJ (Ribonucleotide reductase of class II (coenzyme B12-dependent) (EC 1.17.4.1)): 2 of 14 genomes (JNB_00235, Ksed_17170)
- nrdE2 (Ribonucleotide reductase of class Ib (aerobic), beta subunit (EC 1.17.4.1)): 1 of 14 genomes (Bfae_28100)
